MNXR95711: Alcohol dehydrogenase glycerol NADP

Reaction: H(+) (MNXM1) + D-glyceraldehyde (MNXM435) + NADPH (MNXM738702) = NADP(+) (MNXM5) + glycerol (MNXM89612)
Mass and charge balanced.
EC numbers: 1.1.1.149 (20alpha-hydroxysteroid dehydrogenase); 1.1.1.156 (glycerol 2-dehydrogenase (NADP(+))); 1.1.1.19 (glucuronate reductase); 1.1.1.2 (alcohol dehydrogenase (NADP(+))); 1.1.1.21 (aldose reductase); 1.1.1.372 (D/L-glyceraldehyde reductase); 1.1.1.72 (glycerol dehydrogenase (NADP(+))); 1.3.1.20 (trans-1,2-dihydrobenzene-1,2-diol dehydrogenase)

The same reaction in each source database:
- BiGG ALCD19y (Alcohol dehydrogenase glycerol NADP): Glycerol + Nicotinamide adenine dinucleotide phosphate = D-Glyceraldehyde + H+ + Nicotinamide adenine dinucleotide phosphate - reduced
- BiGG r0246 (Glycerol:NADP+ oxidoreductase Glycerolipid metabolism): H+ + Nicotinamide adenine dinucleotide phosphate - reduced + D-Glyceraldehyde = Nicotinamide adenine dinucleotide phosphate + Glycerol
- KEGG R01041 (glycerol:NADP+ oxidoreductase): Glycerol + NADP+ <=> D-Glyceraldehyde + NADPH + H+
- MetaCyc GLYCEROL-DEHYDROGENASE-NADP+-RXN: glycerol + NADP+ <=> D-glyceraldehyde + NADPH + H+
- Rhea 23592: glycerol + NADP(+) = D-glyceraldehyde + NADPH + H(+)
- SABIO-RK 395: NADP+ + Glycerol = H+ + NADPH + D-Glyceraldehyde
- ModelSEED rxn00765 (Glycerol:NADP+ oxidoreductase; Aldose reductase; Polyol dehydrogenase (NADP+); R01041; alcohol dehydrogenase (D-glyceraldehyde to glycerol, NADP); alcohol dehydrogenase (glycerol, NADP); glycerol dehydrogenase (NADP); glycerol dehydrogenase (NADP+); glycerol:NADP+ oxidoreductase): NADP + Glycerol = NADPH + H+ + D-Glyceraldehyde
- ModelSEED rxn37671 (Aldose reductase; ALDEHYDE-REDUCTASE-RXN.d.araexp.GLYCERALD_GLYCEROL_NADP_NADPH; Glycerol:NADP+ oxidoreductase; Polyol dehydrogenase (NADP+); alcohol dehydrogenase (D-glyceraldehyde to glycerol, NADP); alcohol dehydrogenase (glycerol, NADP); glycerol dehydrogenase (NADP); glycerol dehydrogenase (NADP+); glycerol:NADP+ oxidoreductase): NADP + Glycerol = NADPH + H+ + D-Glyceraldehyde
- VMH r0245: Nicotinamide adenine dinucleotide phosphate + Glycerol => h + Nicotinamide adenine dinucleotide phosphate - reduced + D-Glyceraldehyde
- VMH r0246: Nicotinamide adenine dinucleotide phosphate + Glycerol => h + Nicotinamide adenine dinucleotide phosphate - reduced + D-Glyceraldehyde
